IFNL2: pathway-derived functional interactions
Reactome functional interaction network. Organism: Homo sapiens.

- IFNL2 is functionally linked, without direction, to [same complex, shared input] IFNLR1, IL10RB, JAK1, TYK2.